(S)-1-phenylethylamine + NAD(+) + H2O = acetophenone + NH4(+) + NADH + H(+)
Rhea reaction RHEA:76871

Participants:
- (S)-1-phenylethylamine [(1S)-1-phenylethanaminium]: CHEBI:141108; formula C8H12N, charge 1; SMILES C[C@H]([NH3+])c1ccccc1
- NAD(+) [NAD(1−)]: CHEBI:57540; formula C21H26N7O14P2, charge -1; SMILES NC(=O)c1ccc[n+]([C@@H]2O[C@H](COP(=O)([O-])OP(=O)([O-])OC[C@H]3O[C@@H](n4cnc5c(N)ncnc54)[C@H](O)[C@@H]3O)[C@@H](O)[C@H]2O)c1
- H2O [water]: CHEBI:15377; formula H2O, charge 0; SMILES O
- acetophenone: CHEBI:27632; formula C8H8O, charge 0; SMILES CC(=O)c1ccccc1
- NH4(+) [ammonium]: CHEBI:28938; formula H4N, charge 1; SMILES [NH4+]
- NADH [NADH(2−)]: CHEBI:57945; formula C21H27N7O14P2, charge -2; SMILES NC(=O)C1=CN([C@@H]2O[C@H](COP(=O)([O-])OP(=O)([O-])OC[C@H]3O[C@@H](n4cnc5c(N)ncnc54)[C@H](O)[C@@H]3O)[C@@H](O)[C@H]2O)C=CC1
- H(+) [hydron]: CHEBI:15378; formula H, charge 1; SMILES [H+]
Reaction SMILES (left to right): C[C@H]([NH3+])C1=CC=CC=C1.NC(=O)C1=CC=C[N+]([C@@H]2O[C@H](COP(=O)([O-])OP(=O)([O-])OC[C@H]3O[C@@H](N4C=NC5=C4N=CN=C5N)[C@H](O)[C@@H]3O)[C@@H](O)[C@H]2O)=C1.[H]O[H]>>CC(=O)C1=CC=CC=C1.[H][N+]([H])([H])[H].NC(=O)C1=CN([C@@H]2O[C@H](COP(=O)([O-])OP(=O)([O-])OC[C@H]3O[C@@H](N4C=NC5=C4N=CN=C5N)[C@H](O)[C@@H]3O)[C@@H](O)[C@H]2O)C=CC1.[H+]
Status: approved, chemically balanced.
Comment: Published in: Itoh, N., Yachi, C. and Kudome, T. Determining a novel NAD+-dependent amine dehydrogenase with a broad substrate range from Streptomyces virginiae IFO 12827: purification and characterization. Journal of Molecular Catalysis B: Enzymatic 10 (2000) 281–290. DOI:10.1016/S1381-1177(00)00111-9

Enzymes curated in Swiss-Prot (1 proteins, 1 organisms):
- Streptomyces virginiae (Streptomyces cinnamonensis): ADK75_29445, Amine dehydrogenase (A0A0L8M630; experimental)
